Reaction: Tetracosanoyl-CoA + H2O <=> CoA + Tetracosanoic acid
KEGG reaction R08185

[Equation]
Tetracosanoyl-CoA + H2O <=> CoA + Tetracosanoic acid

[Compounds]
  H2O (C00001, H2O)
  CoA (C00010, C21H36N7O16P3S)
  Tetracosanoic acid (C08320, C24H48O2)
  Tetracosanoyl-CoA (C16529, C45H82N7O17P3S)

[Substrate-product pairs]
  CoA / Tetracosanoyl-CoA (RC00004)
  Tetracosanoic acid / Tetracosanoyl-CoA (RC00014)

[Pathways]
  Biosynthesis of unsaturated fatty acids (map01040)

[Enzymes]
  (EC 3.1.2.-)
